# RPS6KA1
Organism: Homo sapiens

Complexes listed under this subunit:
1. RPS6KA1 x2 [PDB; PDB:2wnt, PDB:8wf4, PDB:3rny]
2. S100B x2, RPS6KA1 [PDB; PDB:5csj, PDB:5csf, PDB:5csn, PDB:5csi]